Regulon: PurR regulon
Species: Macrococcus caseolyticus JCSC5402
Database: RegPrecise 3
Biological process: Purine metabolism
Effector: 5-phosphoribosyl 1-pyrophosphate
Regulator family: PurR
Regulator locus tag: MCCL_1916, MCCL_1917
Regulog: PurR - Staphylococcaceae
Regulator type: Transcription factor
Regulation mode: repressor
Size: 14 genes in 4 operons
Method: comparative genomics reconstruction; positions are relative to the first gene's start codon

Regulated operons:
Operon purE-purK-purC-purS-purQ-purL-purF-purM-purN-purH-purD
  Site: AAAATACGAACGAA-(18)-AAAATACGTAATTG at -193 (score 7.4)
  purE (MCCL_0687): phosphoribosylaminoimidazole carboxylase catalytic subunit
  purK (MCCL_0688): phosphoribosylaminoimidazole carboxylase (EC:4.1.1.21)
  purC (MCCL_0689): phosphoribosylaminoimidazole-succinocarboxamide synthase (EC:6.3.2.6)
  purS (MCCL_0690): phosphoribosylformylglycinamidine synthase, PurS protein
  purQ (MCCL_0691): phosphoribosylformylglycinamidine synthase I (EC:6.3.5.3)
  purL (MCCL_0692): phosphoribosylformylglycinamidine synthase II (EC:6.3.5.3)
  purF (MCCL_0693): amidophosphoribosyltransferase (EC:2.4.2.14)
  purM (MCCL_0694): phosphoribosylformylglycinamidine cyclo-ligase (EC:6.3.3.1)
  purN (MCCL_0695): phosphoribosylglycinamide formyltransferase (EC:2.1.2.2)
  purH (MCCL_0696): phosphoribosylaminoimidazolecarboxamide formyltransferase (EC:2.1.2.3), IMP cyclohydrolase (EC:3.5.4.10)
  purD (MCCL_0697): phosphoribosylamine--glycine ligase (EC:6.3.4.13)
Operon MCCL_1646
  Site: AATACACGAACTTT-(18)-AATGTACGGAATTT at -97 (score 9)
  MCCL_1646: adenylosuccinate lyase (EC:4.3.2.2)
Operon purA
  Site: AAAAACCGTACATT-(18)-ATTGTACGGTTTTT at -299 (score 8)
  purA (MCCL_0019): adenylosuccinate synthase (EC:6.3.4.4)
Operon folD
  Site: CAATTACGTATTTT-(18)-TTCGTTCGTATTTT at -101 (score 7.4)
  folD (MCCL_0686): methylenetetrahydrofolate dehydrogenase (EC:1.5.1.5), methenyltetrahydrofolate cyclohydrolase (EC:3.5.4.9)
